Pathway figure: The functional interaction between RecQ helicases and the FA pathway
Paper: RECQL5 and BLM exhibit divergent functions in cells defective for the Fanconi anemia pathway. Tae Moon Kim, et al. Nucleic Acids Res. 2015 Jan 30;43(2):893-903. PMC4333386, Figure 8
Possible Homo sapiens genes, matched automatically to the figure's text: MRE11, RAD51, RECQL5, BLM

Caption: The functional interaction between RecQ helicases and the FA pathway. (A) A speculative model that proposes RECQL5 and the FA core complex suppresses chromosomal defects in an additive manner. (B) RECQL5 and BLM have different effects on FA-defective cells after exposure to CPT and MMC that could impact cancer treatment. (i) RECQL5 also suppressed cell death in fancbΔex2 cells exposed to MMC.
